Drug: Elvitegravir, cobicistat, emtricitabine and tenofovir disoproxil
KEGG drug D10756
Also called: Stribild (TN)

Properties
  Component: Elvitegravir, Cobicistat, Emtricitabine, Tenofovir disoproxil fumarate

Efficacy
  Antiviral

Diseases
  HIV-1 infection

Targets
  HIV-1 reverse transcriptase
  HIV-1 integrase

Pathways of the targets
  Viral genome structure (ko03230)
  Viral replication (ko03240)
  Viral life cycle - HIV-1 (ko03250)

Metabolism
  Enzyme: CYP3A; CYP2D6

Interactions
  CYP inhibition: CYP3A, CYP2D6
  Transporter inhibition: ABCB1

Class
  Antiviral
  DG03107  Anti-HIV agent
  Metabolizing enzyme substrate
  DG01644  CYP2D6 substrate
  DG01633  CYP3A/CYP3A4 substrate
  Metabolizing enzyme inhibitor
  DG01645  CYP2D6 inhibitor
  DG02852  CYP3A/CYP3A4 inhibitor
  Transporter inhibitor
  DG01622  ABCB1 inhibitor

Classification
  Anatomical Therapeutic Chemical (ATC) classification > J ANTIINFECTIVES FOR SYSTEMIC USE > J05 ANTIVIRALS FOR SYSTEMIC USE > J05A DIRECT ACTING ANTIVIRALS > J05AR Antivirals for treatment of HIV infections, combinations > J05AR09 Emtricitabine, tenofovir disoproxil, elvitegravir and cobicistat
  USP drug classification > Antivirals > Anti-HIV Combinations > Cobicistat/ Elvitegravir/ Emtricitabine/ Tenofovir Disoproxil Fumarate
  Drug groups > Antiviral > DG03107  Anti-HIV agent
  Drug groups > Metabolizing enzyme substrate > DG01644  CYP2D6 substrate
  Drug groups > Metabolizing enzyme substrate > DG01633  CYP3A/CYP3A4 substrate
  Drug groups > Metabolizing enzyme inhibitor > DG01645  CYP2D6 inhibitor
  Drug groups > Metabolizing enzyme inhibitor > DG02852  CYP3A/CYP3A4 inhibitor
  Drug groups > Transporter inhibitor > DG01622  ABCB1 inhibitor
  Drug classes > Antiviral > DG03107  Anti-HIV agent
  Antimicrobials > Antivirals > Genome replication inhibitor > HIV integrase inhibitor
  New drug approvals in the USA [br08319.html] > New molecular entities and new therapeutic biological products
  New drug approvals in Europe [br08329.html] > European public assessment reports (EPAR) authorised medicine
  New drug approvals in Japan [br08318.html] > Drugs with new active ingredients
  New drug approvals in the USA, Europe and Japan [br08328.html] > Approval dates by FDA, EMA and PMDA
  Drug metabolizing enzymes and transporters [br08309.html] > Drug metabolizing enzymes
  Drug metabolizing enzymes and transporters [br08309.html] > Drug transporters

Comment
  Elvitegravir is metabolized by CYP3A.
  Cobicistat is metabolized by CYP3A with some contribution from by CYP2D6 and it is an inhibitor of CYP3A, CYP2D6 and P-glycoprotein (P-gp).
  ATC code: J05AR09
  Product: D10756<US>

Cross-references
  PubChem: 273220352
